GSTM1 (Homo sapiens): relations recorded in Recon X
Pathway Commons derived these pairs by rule from the database's reactions. Any PMIDs belong to those reactions, and may not test the pair.

GSTM1 catalyses a step that follows the step catalysed by SLC7A9 [PMID 1503811, 9677409, 9806904, 12739169].
GSTM1 catalyses a step that precedes the step catalysed by SLC7A9 [PMID 1503811, 9677409, 9806904, 12739169]; UGT1A1 [PMID 1503811, 9677409, 9806904, 10702251].
GSTM1 controls consumption of all-trans-retinoate [PMID 1503811, 9677409, 9806904]; isotretinoin [PMID 1503811, 9677409, 9806904].
GSTM1 controls production of all-trans-retinoate [PMID 1503811, 9677409, 9806904]; isotretinoin [PMID 1503811, 9677409, 9806904].